MNXR204168: reaction in the MetaNetX namespace

Reaction: acyl carrier protein + 3-(Phosphonooxy)-1,2-propanediyl dioctadecanoate = Octadecanoyl-ACP (n-C18:0ACP) + LysoPA(18:0/0:0)
Not balanced or not checked.
Compounds:
- acyl carrier protein (MNXM1563620; vmhM:ACP), H4S*, charge 0, SMILES [H]S[*]([H])([H])[H]
- 3-(Phosphonooxy)-1,2-propanediyl dioctadecanoate (MNXM737489; chebi:176709), C39H77O8P, charge 0, SMILES CCCCCCCCCCCCCCCCCC(=O)OCC(COP(=O)(O)O)OC(=O)CCCCCCCCCCCCCCCCC
- Octadecanoyl-ACP (n-C18:0ACP) (MNXM1564046; vmhM:ocdcaACP), C29H55N2O8PS*, charge -1, SMILES [*]OP(=O)([O-])OCC(C)(C)C(O)C(=O)NCCC(=O)NCCSC(=O)CCCCCCCCCCCCCCCCC
- LysoPA(18:0/0:0) (MNXM734213; chebi:170124), C21H43O7P, charge 0, SMILES CCCCCCCCCCCCCCCCCC(=O)OCC(O)COP(=O)(O)O

The same reaction in each source database:
- VMH AGPAT180: Octadecanoyl-ACP (n-C18:0ACP) + 1-octadecanoyl-sn-glycerol 3-phosphate => acyl carrier protein + 1,2-dioctadecanoyl-sn-glycerol 3-phosphate
